Organism: Mus musculus

Ligands in cell-cell communication lists:
1. Col2a1 (Collagen alpha-1(II) chain): listed by Skelly 2018

Receptor: Or1e1